SNORD114-10 (Homo sapiens): relations recorded in Comparative Toxicogenomics Database

SNORD114-10 is affected by benzo[a]pyrene [PMID 27901495]; methylisothiazolinone [PMID 31629900].